Diterpenoid Compounds Isolated from Chloranthus oldhamii Solms Exert Anti-Inflammatory Effects by Inhibiting the IKK/NFKB Pathway
Diterpenoid Compounds Isolated from Chloranthus oldhamii Solms Exert Anti-Inflammatory Effects by Inhibiting the IKK/NF-κB Pathway. Lin-Chieh Chiu, et al. Molecules. 2021 Nov;26(21):6540. PMC8588554, F7

A proposed mechanism of the CO-9-mediated anti-inflammatory effect. In the LPS-induced TLR4 signaling pathway of macrophages, the CO-9 compound suppresses the activity of IKK, which reduces the phosphorylation of IκB(Ser32) and thus attenuates NF-κB-induced pro-inflammatory signaling pathways.

Candidate Homo sapiens genes, from OCR of the figure and alias matching: LBP, CD14, TRAF6, PC, MYD88, TLR4, MKKS
